Reaction: L-proline [side 1] + ATP [side 1] = L-proline [side 2] + ADP [side 1]
Not balanced or not checked. Transport between compartments.
Compounds:
- L-proline (MNXM114; chebi:60039), C5H9NO2, charge 0, SMILES O=C([O-])[C@@H]1CCC[NH2+]1
- ATP (MNXM3; chebi:30616), C10H12N5O13P3, charge -4, SMILES NC1=NC=NC2=C1N=CN2[C@@H]1O[C@H](COP(=O)([O-])OP(=O)([O-])OP(=O)([O-])[O-])[C@@H](O)[C@H]1O
- ADP (MNXM40333; chebi:456216), C10H12N5O10P2, charge -3, SMILES NC1=NC=NC2=C1N=CN2[C@@H]1O[C@H](COP(=O)([O-])OP(=O)([O-])[O-])[C@@H](O)[C@H]1O

The same reaction in each source database:
- ModelSEED: ATP [inside] + Proline [inside] = ADP [inside] + Proline [outside]

Names: JM_Cre_645

Source identifiers: ModelSEED rxn34125
MetaNetX MNXR180574
